Enzyme: ABC-type Ni2+ transporter
EC 7.2.2.11
Class: Translocases > Catalysing the translocation of inorganic cations > Linked to the hydrolysis of a nucleoside triphosphate
Systematic name: ATP phosphohydrolase (ABC-type, Ni2+-importing)
Also called: nickel ABC transporter; nickel-transporting ATPase; ABC-type nickel-transporter

[Reaction]
- ATP + H2O + Ni2+-[nickel-binding protein][side 1] = ADP + phosphate + Ni2+[side 2] + [nickel-binding protein][side 1]

[Substrates]
- ATP; H2O; Ni2+-[nickel-binding protein][side 1]

[Products]
- ADP; phosphate; Ni2+[side 2]; [nickel-binding protein][side 1]

[Comment]
- An ATP-binding cassette (ABC) type transporter, characterized by the presence of two similar ATP-binding domains/proteins and two integral membrane domains/proteins. A bacterial enzyme that interacts with an extracytoplasmic substrate binding protein and mediates the high affinity uptake of Ni2+; the identity of the nickel species transported has not been conclusively established. Does not undergo phosphorylation during the transport process.

[Orthologs]
- nickel transport system ATP-binding protein (nikD, cntD, K15587): E. coli nikD
- nickel transport system ATP-binding protein (nikW, K25106)
- nickel transport system ATP-binding protein (nikE, cntF, K10824): E. coli nikE
- nickel transport system ATP-binding protein (nikV, K25107)

[History]
- EC 7.2.2.11 created 2000 as EC 3.6.3.24, transferred 2018 to EC 7.2.2.11

[References]
- Kuan G et al. Phylogenetic analyses of the ATP-binding constituents of bacterial extracytoplasmic receptor-dependent ABC-type nutrient uptake permeases. Res Microbiol 146:271-8 (1995) PMID:7569321
- Hendricks JK and Mobley HL. Helicobacter pylori ABC transporter: effect of allelic exchange mutagenesis on urease activity. J Bacteriol 179:5892-902 (1997) PMID:9294450
- Saier MH Jr. Molecular phylogeny as a basis for the classification of transport proteins from bacteria, archaea and eukarya. Adv Microb Physiol 40:81-136 (1998) PMID:9889977
- Griffiths JK and Sansom CE. In: The Transporter Factsbook. San Diego: Academic Press; 1998.
